# D-arabinitol:NAD 4-oxidoreductase
KEGG reaction R05604

Equation:
D-Arabitol + NAD+ <=> D-Xylulose + NADH + H+

Compounds:
NAD+ (C00003, C21H28N7O14P2)
NADH (C00004, C21H29N7O14P2)
H+ (C00080, H)
D-Xylulose (C00310, C5H10O5)
D-Arabitol (C01904, C5H12O5)

Substrate-product pairs:
NAD+ / NADH (RC00001)
D-Xylulose / D-Arabitol (RC00102)

Pathways:
Pentose and glucuronate interconversions (map00040)
Metabolic pathways (map01100)

Enzymes:
D-arabinitol 4-dehydrogenase (EC 1.1.1.11)

Orthologs:
D-arabinitol 4-dehydrogenase (dalD, K00007)

Cross-references:
RHEA: 17924
